MNXR200766: D-mannitol oxidase

Reaction: D-arabinitol + O2 = D-arabinose + H2O2
Mass and charge balanced.
EC numbers: 1.1.3.40 (D-mannitol oxidase)

The same reaction in each source database:
- Rhea 59776: D-arabinitol + O2 = D-arabinose + H2O2
